Abcg2, Abcb1a, Abcb1b, Cyp3a13, Slco1a1, Slco1b2 mouse PMID:32087611
Organism: Mus musculus
Type: Gene Ontology causal activity model

Activities:
1. activity of Abcg2 [PMID 32087611]
   is causally upstream of or within xenobiotic transport [PMID 32087611]

2. activity of Abcb1b [PMID 32087611]
   is causally upstream of or within xenobiotic transport [PMID 32087611]

3. activity of Abcb1a [PMID 32087611]
   is causally upstream of or within xenobiotic transport [PMID 32087611]

4. activity of Cyp3a13 [PMID 32087611]
   is causally upstream of or within xenobiotic transport [PMID 32087611]

5. activity of Slco1a1 [PMID 32087611]
   is causally upstream of or within xenobiotic transport [PMID 32087611]

6. activity of Slco1b2 [PMID 32087611]
   is causally upstream of or within xenobiotic transport [PMID 32087611]
Other statements:
- Abcg2
- molecular_function
- xenobiotic transport

Gene products: Abcb1a, Abcb1b, Abcg2, Cyp3a13, Slco1a1, Slco1b2